Paxlovid: Mechanism of Action, Synthesis, and In Silico Study
Paxlovid: Mechanism of Action, Synthesis, and In Silico Study. Mahrokh Marzi, et al. Biomed Res Int. 2022;2022:7341493. PMC9283023, SF1

A common pathway for synthesis of PF-07321332 (or nirmatrelvir).
